EC 1.13.12.7: firefly luciferase (BRENDA) (part 6 of 7)

Melkina, O.E.; Goryanin, I.I.; Manukhov, I.V.; Baranova, A.V.; Kolb, V.A.; Svetlov, M.S.; Zavilgelsky, G.B. Trigger factor assists the refolding of heterodimeric but not monomeric luciferases (2014), Biochemistry (Moscow), 79, 62-68 .
Organisms: Luciola mingrelica
Protein: Q26304
Renaturation: in the presence of the DnaKJE chaperone system thermally inactivated monomeric bacterial luciferase refolds. Monomeric bacterial luciferase thermally inactivated in the presence of ATPindependent trigger factor is not able to refold

Branchini, B.R.; Southworth, T.L.; Fontaine, D.M.; Davis, A.L.; Behney, C.E.; Murtiashaw, M.H. A Photinus pyralis and Luciola italica chimeric firefly luciferase produces enhanced bioluminescence (2014), Biochemistry, 53, 6287-6289 .
Organisms: Luciola italica, Photinus pyralis
Protein: Q1AG35 [Luciola italica]; P08659 [Photinus pyralis]
Natural substrates and products: D-firefly luciferin + O2 + ATP -> firefly oxyluciferin + CO2 + AMP + diphosphate + hv [Photinus pyralis, Luciola italica]
Cofactors: ATP [Photinus pyralis, Luciola italica]
Inhibitors (-): dehydroluciferin [Photinus pyralis]; L-AMP (a potent luciferase inhibitor) [Photinus pyralis]; oxyluciferin [Photinus pyralis]
Ki: 0.0000038 mM for L-AMP (pH 7.8, 25°C) [Photinus pyralis]; 0.0005 mM for oxyluciferin (pH 7.8, 25°C) [Photinus pyralis]; 0.0005 mM for dehydroluciferin (pH 7.8, 25°C) [Photinus pyralis]
Variants: construction of a chimeric enzyme PpyLit that contains the N-domain of Photinus pyralis luciferase joined to the C-domain of Luciola italica luciferase, the recombinant chimeric enzyme PpyLit shows 1.8fold enhanced flash-height specific activity, 2.0fold enhanced integration-based specific activity, 2.9fold enhanced catalytic efficiency (kcat/Km), and a 1.4fold greater bioluminescence quantum yield compared to the wild-type Photinus pyralis luciferase. A chimeric enzyme with enhanced catalytic properties that are not simply the sum of the contributions of the two luciferases [Photinus pyralis, Luciola italica]
pH optimum: 7.8 [Photinus pyralis]
Temperature optimum: 25 °C [Photinus pyralis]
Names used: firefly luciferase [Photinus pyralis]; Luciola italica luciferase [Luciola italica]

Yu, H.; Zhao, Y.; Guo, C.; Gan, Y.; Huang, H. The role of proline substitutions within flexible regions on thermostability of luciferase (2015), Biochim. Biophys. Acta, 1854, 65-72 .
Organisms: Photinus pyralis
Protein: P08659
Function: usage of three different methods, molecular dynamics (MD) simulation, B-FITTER and framework rigidity optimized dynamics algorithm (FRODA) to determine the flexible regions of Photinus pyralis luciferase: fragment 197-207, fragment 471-481, and fragment 487-495. Introduction of proline within most flexible regions is used to rigidify these flexible regions resulting in mutants D476P and H489P. Analysis of the relationship between stability, activity and flexibility of wild-type and mutant enzymes, molecular dynamics simulations, modelling, overview
Variants: D476P (site-directed mutagenesis, the mutant shows decreased thermostability compared to the wild-type); H489P (site-directed mutagenesis, the mutant shows improved thermostability while maintaining its catalytic efficiency compared to that of wild-type luciferase, the overall rigidity and local rigidity of H489Pmutant are greatly strengthened); S307P/H489P (site-directed mutagenesis, the mutation is randomly chosen outside the flexible regions as a control. The mutant has decreased kinetic stability and enhanced thermodynamic stability compared to the wild-type)
pH optimum: 7.8 (assay at)
Temperature optimum: 22 °C (assay at room temperature)
Thermal stability: 35 °C (thermostability of recombinant wild-type and mutant enzymes, overview)
Cloning: recombinant expression of His-tagged wild-type and mutant enzymes in Escherichia coli strain BL21(DE3)
Purification: recombinant His-tagged wild-type and mutant enzymes from Escherichia coli strain BL21(DE3) by nickel affinity chromatography
Names used: firefly luciferase; luciferase; Photinus pyralis luciferase

Branchini, B.R.; Southworth, T.L.; Fontaine, D.M.; Murtiashaw, M.H.; McGurk, A.; Talukder, M.H.; Qureshi, R.; Yetil, D.; Sundlov, J.A.; Gulick, A.M. Cloning of the orange light-producing luciferase from Photinus scintillans - a new proposal on how bioluminescence color is determined (2017), Photochem. Photobiol., 93, 479-485 .
Organisms: Photinus pyralis, Photinus scintillans
Protein: P08659 [Photinus pyralis]; A0A1B3TNR9 [Photinus scintillans]
Natural substrates and products: D-firefly luciferin + O2 + ATP -> firefly oxyluciferin + CO2 + AMP + diphosphate + hv [Photinus pyralis, Photinus scintillans]
Substrates and products: analysis of reaction parameters, detailed overview [Photinus pyralis, Photinus scintillans]
Cofactors: ATP [Photinus pyralis, Photinus scintillans]
KM: the Km value for the reaction intermediate D-firefly luciferin-AMP is 0.14 mM [Photinus pyralis]; the Km value for the reaction intermediate D-firefly luciferin-AMP is 0.24 mM [Photinus scintillans]; 0.014 mM for D-firefly luciferin (pH 7.8, 22°C, recombinant mutant Y255F) [Photinus pyralis]; 0.015 mM for D-firefly luciferin (pH 7.8, 22°C, recombinant mutant F255Y) [Photinus scintillans]; 0.015 mM for D-firefly luciferin (pH 7.8, 22°C, recombinant wild-type enzyme) [Photinus pyralis]; 0.019 mM for D-firefly luciferin (pH 7.8, 22°C, recombinant wild-type enzyme) [Photinus scintillans]; 0.024 mM for D-firefly luciferin (pH 7.8, 22°C, recombinant mutant R213K/T214N) [Photinus pyralis]; 0.08 mM for ATP (pH 7.8, 22°C, recombinant mutant Y255F) [Photinus pyralis]; 0.086 mM for ATP (pH 7.8, 22°C, recombinant wild-type enzyme) [Photinus pyralis]; 0.126 mM for ATP (pH 7.8, 22°C, recombinant mutant R213K/T214N) [Photinus pyralis]; 0.135 mM for ATP (pH 7.8, 22°C, recombinant wild-type enzyme) [Photinus scintillans]; 0.159 mM for ATP (pH 7.8, 22°C, recombinant mutant F255Y) [Photinus scintillans]
Function: malfunction (the single conservative amino acid change tyrosine to phenylalanine at position 255 accounts for the entire emission color difference) [Photinus pyralis, Photinus scintillans]; physiological function (beetle bioluminescence is the result of two half-reactions catalyzed by a luciferase (Luc) in which the substrate D-firefly luciferin is converted into the corresponding adenylate D-firefly luciferin-AMP, followed by a multistep oxidative process that produces light via a single electron transfer process. Among the Lampyridae, one of the three families of bioluminescent beetles, light emission typically ranges from green to yellow-green in color having emission maxima (lambdamax) of about 548-568 nm) [Photinus pyralis, Photinus scintillans]
Variants: E311Q (site-directed mutagenesis, the mutant shows 65% specific activity compared to the wild-type) [Photinus pyralis]; F255Y (site-directed mutagenesis, the single change Y255F is necessary and sufficient for a 13 nm redshift in bioluminescence) [Photinus scintillans]; Photinus scintillans luciferases PsnWT is significantly more resistant to long wavelength emission shifts than Photinus pyralis luciferase PpyWT at pH 7.0 and pH 6.0 [Photinus pyralis, Photinus scintillans]; N229T (site-directed mutagenesis, the mutant shows 63% specific activity compared to the wild-type) [Photinus pyralis]; R213K/T214N (site-directed mutagenesis, residues K213 and/or N214 are largely responsible for the 1.55fold increase in specific activity of the variant) [Photinus pyralis]; R218Q (site-directed mutagenesis, the mutant shows 125% specific activity compared to the wild-type) [Photinus pyralis]; R337Q (site-directed mutagenesis, the mutant shows 26% specific activity compared to the wild-type) [Photinus pyralis]; S284T (site-directed mutagenesis, a red-emitting mutant variant, the mutant shows 25% specific activity compared to the wild-type) [Photinus pyralis]; Y255F (site-directed mutagenesis, the mutant shows 71% specific activity compared to the wild-type) [Photinus pyralis]
pH optimum: 7.8 [Photinus pyralis, Photinus scintillans]
Temperature optimum: 22 °C [Photinus pyralis, Photinus scintillans]
Thermal stability: 37 °C (thermal inactivation of purified recombinant wild-type enzyme at pH 7.4 after 240 min) [Photinus scintillans]; 37 °C (thermal inactivation of purified recombinant wild-type enzyme at pH 7.4 after 47 min) [Photinus pyralis]; 42 °C (thermal inactivation of purified recombinant wild-type enzyme at pH 7.4 after 50 s) [Photinus pyralis]; 42 °C (thermal inactivation of purified recombinant wild-type enzyme at pH 7.4 after 61 s) [Photinus scintillans]; 45 °C (thermal inactivation of purified recombinant wild-type enzyme at pH 7.4 after 25 s) [Photinus pyralis]; 45 °C (thermal inactivation of purified recombinant wild-type enzyme at pH 7.4 after 40 s) [Photinus scintillans]
Cloning: gene luc, DNA and amino acid sequence determination and analysis, sequence comparisons of Photinus pyralis and Photinus scintillans luciferases, the single conservative amino acid change tyrosine to phenylalanine at position 255 accounts for the entire emission color difference, recombinant expression of GST-tagged wild-type and mutant enzymes in Escherichia coli strain BL21(DE3) pLysS, recombinant Luc contains the N-terminal peptide GlyProLeuGlySer- [Photinus pyralis, Photinus scintillans]
Purification: recombinant GST-tagged wild-type and mutant enzymes from Escherichia coli strain BL21(DE3) pLysS by glutathione affinity chromatography [Photinus pyralis, Photinus scintillans]
Names used: firefly luciferase [Photinus pyralis]; Luc [Photinus pyralis, Photinus scintillans]; luciferase [Photinus pyralis, Photinus scintillans]; orange light-producing luciferase [Photinus scintillans]; PpyWT [Photinus pyralis]; PsntWT [Photinus scintillans]

Si, M.; Xu, Q.; Jiang, L.; Huang, H. SpyTag/SpyCatcher cyclization enhances the thermostability of firefly luciferase (2016), PLoS ONE, 11, e0162318 .
Organisms: Photinus pyralis
Protein: P08659
Natural substrates and products: D-firefly luciferin + O2 + ATP -> firefly oxyluciferin + CO2 + AMP + diphosphate + hv
Cofactors: ATP
Variants: firefly luciferase from Photinus pyralis is cyclized in vivo by fusing SpyCatcher at the N-terminus and SpyTag at the C-terminus. SpyTag can spontaneously form a covalent isopeptide bond with its protein partner Spy-Catcher. Circular LUC is more thermostable at 25-55°C and alkali-tolerant than the wild-type, without compromising the specific activity. Preparation of an N-terminally and C-terminally shortened form of the SpyCatcher protein and enzyme cyclization using this truncated form leads to even more thermostability of the construct than the full-length SpyCatcher form, method optimization
Subunits: x * 61000, recombinant wild-type enzyme, SDS-PAGE, x * 80000, recombinant cyclized enzyme SpyCatcher-LUC-SpyTag, SDS-PAGE
pH optimum: 8 (wild-type enzyme); 9 (recombinant circular enzyme)
pH range: 2.5-10.5 (pH activity range, recombinant circular enzyme); 4-10 (pH activity range, recombinant wild-type enzyme)
Temperature optimum: 25 °C (wild-type enzyme); 35 °C (recombinant circular enzyme)
Temperature range: 10-60 °C (temperature activity range, recombinant wild-type enzyme and recombinant circular enzyme)
pH stability: 8-10 (recombinant circular LUC is stable at a pH range of 8.0-10.0, maintaining nearly 100% activity after incubation in various pH buffers for 30 min. Recombinant wild-type LUC maintains only 80% of its original activity after incubating at pH 10.0 for 30 min)
Thermal stability: 16.7 °C (Tm value of recombinant wild-type LUC); 37.4 °C (T50 for recombinant wild-type LUC); 40.3 °C (T1/2 value of recombinant cyclized LUC); 47.5 °C (T50 for recombinant cyclized LUC); 49.2 °C (T50 value of recombinant cyclized LUC with truncated Spy-Catcher cyclization protein); 51.4 °C (T1/2 value of recombinant cyclized LUC with truncated Spy-Catcher cyclization protein); 53.5 °C (Tm value of recombinant wild-type LUC); 70.2 °C (Tm value of recombinant cyclized LUC); 73.1 °C (Tm value of recombinant cyclized LUC with truncated Spy-Catcher cyclization protein)
Cloning: recombinant coexpression of the luciferase with fused cyclization proteins SpyCatcher at the N-terminus and SpyTag at the C-terminus (pyCatcher-LUC-SpyTag) in Escherichia coli strain BL21(DE3)
Names used: firefly luciferase; Luc

Mitani, Y.; Oshima, Y.; Mitsuda, N.; Tomioka, A.; Sukegawa, M.; Fujita, M.; Kaji, H.; Ohmiya, Y. Efficient production of glycosylated Cypridina luciferase using plant cells (2017), Protein Expr. Purif., 133, 102-109 .
Organisms: Photinus pyralis
Protein: P08659
Natural substrates and products: D-firefly luciferin + O2 + ATP -> firefly oxyluciferin + CO2 + AMP + diphosphate + hv
Substrates and products: D-firefly luciferin + O2 + ATP -> firefly oxyluciferin + CO2 + AMP + diphosphate + hv
Localisation: cytoplasm; nucleus associated to
Variants: for large scale enzyme production, a simple production procedure is established using plant cell cultures. The plant cell culture tobacco BY-2 efficiently secretes luciferase, which is easily purified using a simple one-step ion-exchange chromatography method. The production yield is 20-30 mg of luciferase per liter of culture medium. The method offers a cost-effective production for Cypridina luciferase
Cloning: recombinant expression from vector p35SHSPG in Nicotiana benthamiana BY-2 cells with intracellular enzyme localization, recombinant expression of the enzyme in Arabidopsis thaliana roots with enzyme localization around the nucleus, outside of the central vacuole and in the protoplasm
Purification: recombinant secreted enzyme from Nicotiana benthamiana BY-2 cell medium by ultrafiltration, buffer exchange gel filtration, anion exchange chromatography, and dialysis
Application: analysis Cypridina noctiluca luciferase is utilized for biochemical and molecular biological applications, including bioluminescent enzyme immunoassays, far-red luminescence imaging, and high-throughput reporter assays; molecular biology Cypridina noctiluca luciferase is utilized for biochemical and molecular biological applications, including bioluminescent enzyme immunoassays, far-red luminescence imaging, and high-throughput reporter assays
Names used: firefly luciferase; fluc

Li, Y.; Jin, C.; Xu, H.; Wu, W.; Wang, Y.; Wu, J.; Liu, T.; Wan, G.; Yue, X.; Bu, X. Identification of 2-benzylidene-tetralone derivatives as highly potent and reversible firefly luciferase inhibitors (2022), ACS Med. Chem. Lett., 13, 304-311 .
Organisms: Photinus pyralis
Protein: P08659
Natural substrates and products: D-firefly luciferin + O2 + ATP -> firefly oxyluciferin + CO2 + AMP + diphosphate + hv
Inhibitors (-): (2E)-1-(1-benzofuran-2-yl)-3-(4-methylphenyl)prop-2-en-1-one; (2E)-1-(1-benzofuran-2-yl)-3-phenylprop-2-en-1-one; (2E)-1-(2-hydroxyphenyl)-3-(4-methylphenyl)prop-2-en-1-one; (2E)-1-(5-chlorothiophen-2-yl)-3-(4-methylphenyl)prop-2-en-1-one; (2E)-1-(5-chlorothiophen-2-yl)-3-phenylprop-2-en-1-one; (2E)-2-benzylidene-3,4-dihydronaphthalen-1(2H)-one; (2E)-2-[(2-bromophenyl)methylidene]-3,4-dihydronaphthalen-1(2H)-one; (2E)-2-[(2-chlorophenyl)methylidene]-3,4-dihydronaphthalen-1(2H)-one; (2E)-2-[(2-methoxyphenyl)methylidene]-3,4-dihydronaphthalen-1(2H)-one; (2E)-2-[(2-methylphenyl)methylidene]-3,4-dihydronaphthalen-1(2H)-one; (2E)-2-[(2-nitrophenyl)methylidene]-3,4-dihydronaphthalen-1(2H)-one; (2E)-2-[(3-bromophenyl)methylidene]-3,4-dihydronaphthalen-1(2H)-one; (2E)-2-[(3-chlorophenyl)methylidene]-3,4-dihydronaphthalen-1(2H)-one; (2E)-2-[(3-methoxyphenyl)methylidene]-3,4-dihydronaphthalen-1(2H)-one; (2E)-2-[(3-methylphenyl)methylidene]-3,4-dihydronaphthalen-1(2H)-one; (2E)-2-[(3-nitrophenyl)methylidene]-3,4-dihydronaphthalen-1(2H)-one; (2E)-2-[(4-bromophenyl)methylidene]-3,4-dihydronaphthalen-1(2H)-one; (2E)-2-[(4-chlorophenyl)methylidene]-3,4-dihydronaphthalen-1(2H)-one; (2E)-2-[(4-ethoxyphenyl)methylidene]-3,4-dihydronaphthalen-1(2H)-one; (2E)-2-[(4-ethylphenyl)methylidene]-3,4-dihydronaphthalen-1(2H)-one; (2E)-2-[(4-fluorophenyl)methylidene]-3,4-dihydronaphthalen-1(2H)-one; (2E)-2-[(4-hydroxyphenyl)methylidene]-3,4-dihydronaphthalen-1(2H)-one; (2E)-2-[(4-methoxyphenyl)methylidene]-3,4-dihydronaphthalen-1(2H)-one; (2E)-2-[(4-methylphenyl)methylidene]-3,4-dihydronaphthalen-1(2H)-one; (2E)-2-[(4-nitrophenyl)methylidene]-3,4-dihydronaphthalen-1(2H)-one; (2E)-2-[(pyridin-3-yl)methylidene]-3,4-dihydronaphthalen-1(2H)-one; (2E)-2-[[4-(benzyloxy)phenyl]methylidene]-3,4-dihydronaphthalen-1(2H)-one; (2E)-2-[[4-(diethylamino)phenyl]methylidene]-3,4-dihydronaphthalen-1(2H)-one; (2E)-2-[[4-(dimethylamino)phenyl]methylidene]-3,4-dihydronaphthalen-1(2H)-one; (2E)-2-[[4-(dimethylamino)phenyl]methylidene]-6-methoxy-3,4-dihydronaphthalen-1(2H)-one; (2E)-2-[[4-(dimethylamino)phenyl]methylidene]-7-methoxy-3,4-dihydronaphthalen-1(2H)-one; (2E)-2-[[4-(dimethylamino)phenyl]methylidene]-8-methoxy-3,4-dihydronaphthalen-1(2H)-one; (2E)-2-[[4-(methylsulfanyl)phenyl]methylidene]-3,4-dihydronaphthalen-1(2H)-one; (2E)-2-[[4-(trifluoromethyl)phenyl]methylidene]-3,4-dihydronaphthalen-1(2H)-one; (2E)-5-methoxy-2-[(4-methylphenyl)methylidene]-3,4-dihydronaphthalen-1(2H)-one; (2E)-6-methoxy-2-[(4-methylphenyl)methylidene]-3,4-dihydronaphthalen-1(2H)-one; (2E)-7-methoxy-2-[(4-methylphenyl)methylidene]-3,4-dihydronaphthalen-1(2H)-one; (2E)-8-methoxy-2-[(4-methylphenyl)methylidene]-3,4-dihydronaphthalen-1(2H)-one; (6E)-6-[(3-carboxy-4-hydroxyphenyl)methylidene]-5-oxo-5,6,7,8-tetrahydronaphthalene-2-carboxylic acid; (7E)-7-[(4-methylphenyl)methylidene]-8-oxo-5,6,7,8-tetrahydronaphthalene-2-carboxylic acid; 2-benzylidene-1H-indene-1,3(2H)-dione; 2-hydroxy-5-[(E)-(1-oxo-3,4-dihydronaphthalen-2(1H)-ylidene)methyl]benzoic acid; 2-[(4-methylphenyl)methylidene]-1H-indene-1,3(2H)-dione; 2-[(4-methylphenyl)methyl]-3,4-dihydronaphthalen-1(2H)-one; 2-[[4-(dimethylamino)phenyl]methyl]-3,4-dihydronaphthalen-1(2H)-one; 3-(4-methylphenyl)-4,5-dihydro-2H-benzo[g]indazole; 4-(4-methylphenyl)-5,6-dihydrobenzo[h]quinazolin-2-amine; 5-[(E)-(6-bromo-1-oxo-3,4-dihydronaphthalen-2(1H)-ylidene)methyl]-2-hydroxybenzoic acid; the extensive applications of Firefly luciferase in numerous biological, biomedical, and clinical investigations renders an urgent need for efficient and biocompatible Fluc inhibitors for the construction of novel assay platforms; resveratrol
IC50: 0.00000025 mM for (6E)-6-[(3-carboxy-4-hydroxyphenyl)methylidene]-5-oxo-5,6,7,8-tetrahydronaphthalene-2-carboxylic acid (pH and temperature not specified in the publication); 0.0000005 mM for (2E)-2-[(4-methylphenyl)methylidene]-3,4-dihydronaphthalen-1(2H)-one (pH and temperature not specified in the publication); 0.0000005 mM for (2E)-2-[[4-(dimethylamino)phenyl]methylidene]-3,4-dihydronaphthalen-1(2H)-one (pH and temperature not specified in the publication); 0.0000012 mM for (2E)-2-[(4-ethylphenyl)methylidene]-3,4-dihydronaphthalen-1(2H)-one (pH and temperature not specified in the publication); 0.0000012 mM for (2E)-2-[(4-methoxyphenyl)methylidene]-3,4-dihydronaphthalen-1(2H)-one (pH and temperature not specified in the publication); 0.000007 mM for (2E)-2-[(4-bromophenyl)methylidene]-3,4-dihydronaphthalen-1(2H)-one (pH and temperature not specified in the publication); 0.000007 mM for (2E)-2-[(4-ethoxyphenyl)methylidene]-3,4-dihydronaphthalen-1(2H)-one (pH and temperature not specified in the publication); 0.000012 mM for (2E)-2-[[4-(methylsulfanyl)phenyl]methylidene]-3,4-dihydronaphthalen-1(2H)-one (pH and temperature not specified in the publication); 0.000031 mM for (2E)-2-[(4-fluorophenyl)methylidene]-3,4-dihydronaphthalen-1(2H)-one (pH and temperature not specified in the publication); 0.000031 mM for (2E)-2-[(4-hydroxyphenyl)methylidene]-3,4-dihydronaphthalen-1(2H)-one (pH and temperature not specified in the publication); 0.000034 mM for (2E)-2-[(3-methoxyphenyl)methylidene]-3,4-dihydronaphthalen-1(2H)-one (pH and temperature not specified in the publication); 0.000049 mM for (2E)-2-[[4-(diethylamino)phenyl]methylidene]-3,4-dihydronaphthalen-1(2H)-one (pH and temperature not specified in the publication); 0.000056 mM for (2E)-2-[(4-nitrophenyl)methylidene]-3,4-dihydronaphthalen-1(2H)-one (pH and temperature not specified in the publication); 0.00006 mM for (2E)-2-[(4-chlorophenyl)methylidene]-3,4-dihydronaphthalen-1(2H)-one (pH and temperature not specified in the publication); 0.000063 mM for 2-[(4-methylphenyl)methylidene]-1H-indene-1,3(2H)-dione (pH and temperature not specified in the publication); 0.00007 mM for (2E)-1-(2-hydroxyphenyl)-3-(4-methylphenyl)prop-2-en-1-one (pH and temperature not specified in the publication); 0.000088 mM for (2E)-2-benzylidene-3,4-dihydronaphthalen-1(2H)-one (pH and temperature not specified in the publication); 0.00009 mM for (2E)-2-[(2-chlorophenyl)methylidene]-3,4-dihydronaphthalen-1(2H)-one (pH and temperature not specified in the publication); 0.000106 mM for (2E)-8-methoxy-2-[(4-methylphenyl)methylidene]-3,4-dihydronaphthalen-1(2H)-one (pH and temperature not specified in the publication); 0.00013 mM for (2E)-2-[[4-(benzyloxy)phenyl]methylidene]-3,4-dihydronaphthalen-1(2H)-one (pH and temperature not specified in the publication); 0.00014 mM for (2E)-5-methoxy-2-[(4-methylphenyl)methylidene]-3,4-dihydronaphthalen-1(2H)-one (pH and temperature not specified in the publication); 0.000159 mM for (2E)-6-methoxy-2-[(4-methylphenyl)methylidene]-3,4-dihydronaphthalen-1(2H)-one (pH and temperature not specified in the publication); 0.00016 mM for 2-benzylidene-1H-indene-1,3(2H)-dione (pH and temperature not specified in the publication); 0.0002 mM for (2E)-2-[(2-bromophenyl)methylidene]-3,4-dihydronaphthalen-1(2H)-one (pH and temperature not specified in the publication); 0.0002 mM for (2E)-2-[[4-(dimethylamino)phenyl]methylidene]-6-methoxy-3,4-dihydronaphthalen-1(2H)-one (pH and temperature not specified in the publication); 0.00026 mM for (2E)-2-[[4-(trifluoromethyl)phenyl]methylidene]-3,4-dihydronaphthalen-1(2H)-one (pH and temperature not specified in the publication); 0.0004 mM for (2E)-1-(1-benzofuran-2-yl)-3-(4-methylphenyl)prop-2-en-1-one (pH and temperature not specified in the publication); 0.00041 mM for (2E)-1-(5-chlorothiophen-2-yl)-3-phenylprop-2-en-1-one (pH and temperature not specified in the publication); 0.00044 mM for (2E)-2-[(2-methylphenyl)methylidene]-3,4-dihydronaphthalen-1(2H)-one (pH and temperature not specified in the publication)
IC50: 0.00044 mM for 5-[(E)-(6-bromo-1-oxo-3,4-dihydronaphthalen-2(1H)-ylidene)methyl]-2-hydroxybenzoic acid (pH and temperature not specified in the publication); 0.0005 mM for (2E)-2-[(2-methoxyphenyl)methylidene]-3,4-dihydronaphthalen-1(2H)-one (pH and temperature not specified in the publication); 0.00056 mM for 2-hydroxy-5-[(E)-(1-oxo-3,4-dihydronaphthalen-2(1H)-ylidene)methyl]benzoic acid (pH and temperature not specified in the publication); 0.00058 mM for 3-(4-methylphenyl)-4,5-dihydro-2H-benzo[g]indazole (pH and temperature not specified in the publication); 0.0006 mM for (2E)-2-[(3-bromophenyl)methylidene]-3,4-dihydronaphthalen-1(2H)-one (pH and temperature not specified in the publication); 0.0011 mM for (2E)-1-(5-chlorothiophen-2-yl)-3-(4-methylphenyl)prop-2-en-1-one (pH and temperature not specified in the publication); 0.0011 mM for (2E)-2-[(3-nitrophenyl)methylidene]-3,4-dihydronaphthalen-1(2H)-one (pH and temperature not specified in the publication); 0.0012 mM for (2E)-2-[[4-(dimethylamino)phenyl]methylidene]-7-methoxy-3,4-dihydronaphthalen-1(2H)-one (pH and temperature not specified in the publication); 0.0013 mM for (2E)-2-[(2-nitrophenyl)methylidene]-3,4-dihydronaphthalen-1(2H)-one (pH and temperature not specified in the publication); 0.0014 mM for (2E)-2-[(3-chlorophenyl)methylidene]-3,4-dihydronaphthalen-1(2H)-one (pH and temperature not specified in the publication); 0.0015 mM for (2E)-2-[(3-methylphenyl)methylidene]-3,4-dihydronaphthalen-1(2H)-one (pH and temperature not specified in the publication); 0.0018 mM for (2E)-1-(1-benzofuran-2-yl)-3-phenylprop-2-en-1-one (pH and temperature not specified in the publication); 0.0018 mM for 2-[[4-(dimethylamino)phenyl]methyl]-3,4-dihydronaphthalen-1(2H)-one (pH and temperature not specified in the publication); 0.0019 mM for resveratrol (pH and temperature not specified in the publication); 0.002 mM for (7E)-7-[(4-methylphenyl)methylidene]-8-oxo-5,6,7,8-tetrahydronaphthalene-2-carboxylic acid (pH and temperature not specified in the publication); 0.0024 mM for 2-[(4-methylphenyl)methyl]-3,4-dihydronaphthalen-1(2H)-one (pH and temperature not specified in the publication); 0.00286 mM for (2E)-7-methoxy-2-[(4-methylphenyl)methylidene]-3,4-dihydronaphthalen-1(2H)-one (pH and temperature not specified in the publication); 0.0059 mM for 4-(4-methylphenyl)-5,6-dihydrobenzo[h]quinazolin-2-amine (pH and temperature not specified in the publication); 0.007 mM for (2E)-2-[[4-(dimethylamino)phenyl]methylidene]-8-methoxy-3,4-dihydronaphthalen-1(2H)-one (pH and temperature not specified in the publication); 0.0109 mM for (2E)-2-[(pyridin-3-yl)methylidene]-3,4-dihydronaphthalen-1(2H)-one (pH and temperature not specified in the publication); 122 mM for (2E)-7-methoxy-2-[(4-methylphenyl)methylidene]-3,4-dihydronaphthalen-1(2H)-one (pH and temperature not specified in the publication)
Names used: fluc

Pozzo, T.; Akter, F.; Nomura, Y.; Louie, A.Y.; Yokobayashi, Y. Firefly luciferase mutant with enhanced activity and thermostability (2018), ACS Omega, 3, 2628-2633 .
Organisms: Photinus pyralis
Protein: P08659
Natural substrates and products: D-firefly luciferin + O2 + ATP -> firefly oxyluciferin + CO2 + AMP + diphosphate + hv
KM: 0.00076 mM for D-firefly luciferin (25°C, pH 7.8, I423L/D436G/L530R); 0.00121 mM for D-firefly luciferin (25°C, pH 7.8, wild-type enzyme); 0.0042 mM for D-firefly luciferin (25°C, pH 7.8, mutant enzyme T214A/A215L/I232A/F295L/E345K/I423L/D436G/L530R); 0.00881 mM for D-firefly luciferin (25°C, pH 7.8, mutant enzyme T214A/A215L/I232A/F295L/E345K)
Variants: I423L/D436G/L530R (the mutant shows a lower apparent Km value of 0.00076 mM than that of the wild-type enzyme); T214A/A215L/I232A/F295L/E345K (the mutant enzyme displays high thermostability, retaining about 60% activity after 120 min at 45°C. Although the mutant shows higher maximum activity at high D-luciferin concentrations, its activity at low D-luciferin concentrations (below 0.004 mM) lags behind that of the mutantI423L/D436G/L530R); T214A/A215L/I232A/F295L/E345K/I423L/D436G/L530R (the mutant enzyme exhibits both improved thermostability and brighter luminescence at low luciferin concentrations, it may be useful for reporter gene applications)
Thermal stability: 45 °C (the mutant enzyme T214A/A215L/I232A/F295L/E345K displays high thermostability, retaining about 60% activity after 120 min at 45°C)
Cloning: expressed in Escherichia coli BL21(DE3)
Application: molecular biology (Ppy luciferase can been used extensively as a reporter gene in living cells and organisms. Some biological applications are limited by the low stability of the luciferase and limited intracellular luciferin concentration. The mutant enzyme T214A/A215L/I232A/F295L/E345K/I423L/D436G/L530R exhibits both improved thermostability and brighter luminescence at low luciferin concentrations, it may be useful for reporter gene applications)
Names used: fluc

Rahban, M.; Salehi, N.; Saboury, A.A.; Hosseinkhani, S.; Karimi-Jafari, M.H.; Firouzi, R.; Rezaei-Ghaleh, N.; Moosavi-Movahedi, A.A. Histidine substitution in the most flexible fragments of firefly luciferase modifies its thermal stability (2017), Arch. Biochem. Biophys., 629, 8-18 .
Organisms: Photinus pyralis
Protein: P08659
Natural substrates and products: D-firefly luciferin + O2 + ATP -> firefly oxyluciferin + CO2 + AMP + diphosphate + hv
KM: 0.002 mM for D-firefly luciferin (pH 7.8, temperature not specified in the publication, mutant enzyme H489K); 0.0023 mM for D-firefly luciferin (pH 7.8, temperature not specified in the publication, mutant enzyme H489M); 0.0025 mM for D-firefly luciferin (pH 7.8, temperature not specified in the publication, mutant enzyme H489D); 0.005 mM for D-firefly luciferin (pH 7.8, temperature not specified in the publication, mutant enzyme H461D); 0.005 mM for D-firefly luciferin (pH 7.8, temperature not specified in the publication, wild-type enzyme); 0.04 mM for ATP (pH 7.8, temperature not specified in the publication, mutant enzyme H489M); 0.06 mM for ATP (pH 7.8, temperature not specified in the publication, mutant enzyme H489K); 0.06 mM for ATP (pH 7.8, temperature not specified in the publication, wild-type enzyme); 0.09 mM for ATP (pH 7.8, temperature not specified in the publication, mutant enzyme H489D); 0.1 mM for ATP (pH 7.8, temperature not specified in the publication, mutant enzyme H461D)
Variants: H461D (relative specific activity is 57.6% as compared to wild-type enzyme. Mutation decreases ATP binding affinity, reduces the melting temperature of protein by around 25°C and shifts its optimum temperature of activity to 10°C); H489D (relative specific activity is 112% as compared to wild-type enzyme. Mutation introduces a new salt bridge between the C-terminal and N-terminal domains and increases protein rigidity but only slightly improves its thermal stability); H489K (relative specific activity is 115% as compared to wild-type enzyme. Mutation increases protein rigidity but only slightly improves its thermal stability); H489M (relative specific activity is 103% as compared to wild-type enzyme)
pH optimum: 8.5 (wild-type enzyme, mutant enzymes H461D, H489K, H489D and H489M)
Temperature optimum: 10 °C (mutant enzyme H461D); 20 °C (mutant enzyme H489M); 25 °C (wild-type enzyme); 25 °C (mutant enzyme H489D); 30 °C (mutant enzyme H489K)
Thermal stability: 25 °C (t1/2: 17 min (wild-type enzyme), 9.5 min (mutant enzyme H461D), 12.6 min (mutant enzyme H489K), 20.2 min (mutant enzyme H489D) and 24.4 min (mutant enzyme H489M)); 30 °C (t1/2: 10.5 min (wild-type enzyme), 6.9 min (mutant enzyme H461D), 8.3 min (mutant enzyme H489K), 11.1 min (mutant enzyme H489D) and 9.5 min (mutant enzyme H489M)); 35 °C (t1/2: 6.1 min (wild-type enzyme), 3.7 min (mutant enzyme H461D), 6.4 min (mutant enzyme H489K), 6.5 min (mutant enzyme H489D) and 5.7 min (mutant enzyme H489M))

Wilkinson, I.V.L.; Reynolds, J.K.; Galan, S.R.G.; Vuorinen, A.; Sills, A.J.; Pires, E.; Wynne, G.M.; Wilson, F.X.; Russell, A.J. Characterisation of utrophin modulator SMT C1100 as a non-competitive inhibitor of firefly luciferase (2020), Bioorg. Chem., 94, 103395 .
Organisms: Photinus pyralis
Protein: P08659
Natural substrates and products: D-firefly luciferin + O2 + ATP -> firefly oxyluciferin + CO2 + AMP + diphosphate + hv
Inhibitors (-): 2,4-dimethoxy-N-(5-methylpyridin-2-yl)benzamide (non-competitive inhibitor); 2-(2-fluorophenyl)-6-methoxy-1,3-benzothiazole (luciferin competitor); 3-[5-(2-fluorophenyl)-1,2,4-oxadiazol-3-yl]benzoic acid; 5'-O-[[2-(6-hydroxy-1,3-benzothiazol-2-yl)-1,3-thiazole-4-carbonyl]sulfamoyl]adenosine (non-competitive inhibitor); 5-(ethanesulfonyl)-2-(naphthalen-2-yl)-1,3-benzoxazole (non-competitive inhibitor); 5-[(2E)-4-(4-bromophenyl)-4-oxobut-2-en-1-yl]-2-hydroxybenzoic acid (luciferin competitor); dehydroluciferyl adenylate; NFkappaBAI4 (non-competitive inhibitor); resveratrol (non-competitive inhibitor); SMT C1100 (non-competitive inhibitor, utrophin modulator, phase II clinical compound SMT C1100 for the treatment of Duchenne muscular dystrophy); [2-(4-ethoxyphenyl)quinolin-4-yl][4-(pyridin-2-yl)piperazin-1-yl]methanone (ATP competitor); [4-(6-methoxynaphthalen-2-yl)phenyl]acetic acid (luciferin competitor)
Ki: 0.0000038 mM for dehydroluciferyl adenylate (pH and temperature not specified in the publication); 0.00012 mM for [4-(6-methoxynaphthalen-2-yl)phenyl]acetic acid (pH and temperature not specified in the publication); 0.00034 mM for 3-[5-(2-fluorophenyl)-1,2,4-oxadiazol-3-yl]benzoic acid (pH and temperature not specified in the publication)
IC50: 0.000033 mM for 5'-O-[[2-(6-hydroxy-1,3-benzothiazol-2-yl)-1,3-thiazole-4-carbonyl]sulfamoyl]adenosine (pH and temperature not specified in the publication); 0.0002 mM for 5-[(2E)-4-(4-bromophenyl)-4-oxobut-2-en-1-yl]-2-hydroxybenzoic acid (pH and temperature not specified in the publication); 0.0003 mM for 5-(ethanesulfonyl)-2-(naphthalen-2-yl)-1,3-benzoxazole (pH and temperature not specified in the publication); 0.0005 mM for 2-(2-fluorophenyl)-6-methoxy-1,3-benzothiazole (pH and temperature not specified in the publication); 0.0005 mM for [2-(4-ethoxyphenyl)quinolin-4-yl][4-(pyridin-2-yl)piperazin-1-yl]methanone (pH and temperature not specified in the publication); 0.001 mM for NFkappaBAI4 (pH and temperature not specified in the publication); 0.002 mM for resveratrol (pH and temperature not specified in the publication)
Application: industry (the enzyme is widely used in academia and industry due to its excellent sensitivity and dynamic range, and its ease of use); molecular biology (the enzyme is a powerful tool for molecular and cellular biology, and popular in high-throughput screening and drug discovery)
Names used: fluc